MNXR121113: anthocyanidin reductase [(2S)-flavan-3-ol-forming]

Reaction: H(+) (MNXM1) + an anthocyanidin with a 3-hydroxy group (MNXM730263) + 2 NADPH (MNXM738702) = 2 NADP(+) (MNXM5) + a (2S,3S)-flavan-3-ol (MNXM730503)
Mass and charge balanced.
Compounds:
- H(+) (MNXM1; mnx:PROTON), H, charge 1, SMILES [H+]
- an anthocyanidin with a 3-hydroxy group (MNXM730263; metacycM:3-OH-Anthocyanidins), C15H2O2*9, charge 1, SMILES [*]C1=C([*])C([*])=C(C2=[O+]C3=C([*])C([*])=C([*])C([*])=C3C=C2O)C([*])=C1[*]
- NADPH (MNXM738702; chebi:57783), C21H26N7O17P3, charge -4, SMILES NC(=O)C1=CN([C@@H]2O[C@H](COP(=O)([O-])OP(=O)([O-])OC[C@H]3O[C@@H](N4C=NC5=C4N=CN=C5N)[C@H](OP(=O)([O-])[O-])[C@@H]3O)[C@@H](O)[C@H]2O)C=CC1
- NADP(+) (MNXM5; chebi:58349), C21H25N7O17P3, charge -3, SMILES NC(=O)C1=CC=C[N+]([C@@H]2O[C@H](COP(=O)([O-])OP(=O)([O-])OC[C@H]3O[C@@H](N4C=NC5=C4N=CN=C5N)[C@H](OP(=O)([O-])[O-])[C@@H]3O)[C@@H](O)[C@H]2O)=C1
- a (2S,3S)-flavan-3-ol (MNXM730503; metacycM:2S-3S-Flavan-3-ols), C15H5O2*9, charge 0, SMILES [*]C1=C([*])C([*])=C([C@@H]2OC3=C(C[C@@H]2O)C([*])=C([*])C([*])=C3[*])C([*])=C1[*]
EC numbers: 1.3.1.112 (anthocyanidin reductase [(2S)-flavan-3-ol-forming])

The same reaction in each source database:
- MetaCyc RXN-17717: a (2S,3S)-flavan-3-ol + 2 NADP+ <= an anthocyanidin with a 3-hydroxy group + 2 NADPH + H+
